MNXR164921: reaction in the MetaNetX namespace

Reaction: a reduced two electron carrier + (5S)-5-hydroperoxyanandamide = (5S)-5-hydroxyanandamide + Acceptor + H2O
Not balanced or not checked.
Compounds:
- a reduced two electron carrier (MNXM36; metacycM:Donor-H2), H4*, charge 0, SMILES [H][*]([H])([H])[H]
- (5S)-5-hydroperoxyanandamide (MNXM819435; metacycM:CPD-22251), C22H37NO4, charge 0, SMILES CCCCC/C=C\C/C=C\C/C=C\C=C\[C@H](CCCC(=O)NCCO)OO
- (5S)-5-hydroxyanandamide (MNXM819438; metacycM:CPD-22254), C22H37NO3, charge 0, SMILES CCCCC/C=C\C/C=C\C/C=C\C=C\[C@@H](O)CCCC(=O)NCCO
- Acceptor (MNXM8975; keggC:C00028)
- H2O (WATER; mnx:WATER), H2O, charge 0, SMILES [H]O[H]

The same reaction in each source database:
- MetaCyc RXN-20574: (5S)-5-hydroperoxyanandamide + a reduced two electron carrier => (5S)-5-hydroxyanandamide + H2O + an oxidized electron carrier
